Type: synthetic organic

Targets:
A1 receptor [ADORA1] (agonist, selective; pKi 6.6; human; PMID 16518376)
A1 receptor [Adora1] (agonist, selective; pKi 7.8; mouse)
A1 receptor [Adora1] (agonist, selective; pKi 7.0; rat)
A2A receptor [ADORA2A] (agonist, selective; pKi 5.6; human; PMID 16518376)
A2A receptor [Adora2a] (agonist, selective; pKi 5.0; mouse)
A2A receptor [Adora2a] (agonist, selective; pKi 6.0; rat)
A2B receptor [ADORA2B] (agonist, selective; pKi 5.0; human; PMID 16518376)
A3 receptor [ADORA3] (agonist, selective; pKi 9.5; human; PMID 16518376)
A3 receptor [Adora3] (agonist, selective; pKi 8.8; mouse)
A3 receptor [Adora3] (agonist, selective; pKi 9.0; rat)

Ligand: MRS3558